MNXR203154: reaction in the MetaNetX namespace

Reaction: 2 reduced [NADPH--hemoprotein reductase] + dihydroniloticin + 2 O2 = 2 oxidized [NADPH--hemoprotein reductase] + melianol + 3 H2O
Not balanced or not checked.
Compounds:
- reduced [NADPH--hemoprotein reductase] (MNXM1090405; rheaG:11964)
- dihydroniloticin (MNXM1411682; chebi:231450), C30H50O3, charge 0, SMILES C[C@@H](C[C@@H](O)[C@@H]1OC1(C)C)[C@@H]1CC[C@]2(C)C3=CC[C@H]4C(C)(C)[C@@H](O)CC[C@]4(C)[C@H]3CC[C@@]12C
- O2 (MNXM735438; chebi:15379), O2, charge 0, SMILES O=O
- oxidized [NADPH--hemoprotein reductase] (MNXM1090406; rheaG:11965)
- melianol (MNXM1411683; chebi:231451), C30H48O4, charge 0, SMILES CC1(C)O[C@H]1[C@H]1C[C@@H]([C@@H]2CC[C@]3(C)C4=CC[C@H]5C(C)(C)[C@@H](O)CC[C@]5(C)[C@H]4CC[C@@]23C)C(O)O1
- H2O (WATER; mnx:WATER), H2O, charge 0, SMILES [H]O[H]

The same reaction in each source database:
- Rhea 80283: dihydroniloticin + 2 reduced [NADPH--hemoprotein reductase] + 2 O2 = melianol + 2 oxidized [NADPH--hemoprotein reductase] + 3 H2O + 2 H(+)
